RHEA:18405: alanine dehydrogenase

Enzyme classification: EC 1.4.1.1, alanine dehydrogenase
Equation: L-alanine + NAD(+) + H2O = pyruvate + NH4(+) + NADH + H(+)
Left side:
- L-alanine [L-alanine zwitterion]: CHEBI:57972; formula C3H7NO2, charge 0; SMILES C[C@H]([NH3+])C(=O)[O-]
- NAD(+) [NAD(1−)]: CHEBI:57540; formula C21H26N7O14P2, charge -1; SMILES NC(=O)c1ccc[n+]([C@@H]2O[C@H](COP(=O)([O-])OP(=O)([O-])OC[C@H]3O[C@@H](n4cnc5c(N)ncnc54)[C@H](O)[C@@H]3O)[C@@H](O)[C@H]2O)c1
- H2O [water]: CHEBI:15377; formula H2O, charge 0; SMILES O
Right side:
- pyruvate: CHEBI:15361; formula C3H3O3, charge -1; SMILES CC(=O)C(=O)[O-]
- NH4(+) [ammonium]: CHEBI:28938; formula H4N, charge 1; SMILES [NH4+]
- NADH [NADH(2−)]: CHEBI:57945; formula C21H27N7O14P2, charge -2; SMILES NC(=O)C1=CN([C@@H]2O[C@H](COP(=O)([O-])OP(=O)([O-])OC[C@H]3O[C@@H](n4cnc5c(N)ncnc54)[C@H](O)[C@@H]3O)[C@@H](O)[C@H]2O)C=CC1
- H(+) [hydron]: CHEBI:15378; formula H, charge 1; SMILES [H+]
Reaction SMILES (left to right): C[C@H]([NH3+])C(=O)[O-].NC(=O)C1=CC=C[N+]([C@@H]2O[C@H](COP(=O)([O-])OP(=O)([O-])OC[C@H]3O[C@@H](N4C=NC5=C4N=CN=C5N)[C@H](O)[C@@H]3O)[C@@H](O)[C@H]2O)=C1.[H]O[H]>>CC(=O)C(=O)[O-].[H][N+]([H])([H])[H].NC(=O)C1=CN([C@@H]2O[C@H](COP(=O)([O-])OP(=O)([O-])OC[C@H]3O[C@@H](N4C=NC5=C4N=CN=C5N)[C@H](O)[C@@H]3O)[C@@H](O)[C@H]2O)C=CC1.[H+]
Status: approved, chemically balanced.
Gene Ontology function: GO:0000286 L-alanine dehydrogenase (NAD+) activity
Cross-references: M-CSA M0067; MetaCyc ALANINE-DEHYDROGENASE-RXN; KEGG R00396
Comment: Published in: Itoh, N., Yachi, C. and Kudome, T. Determining a novel NAD+-dependent amine dehydrogenase with a broad substrate range from Streptomyces virginiae IFO 12827: purification and characterization. Journal of Molecular Catalysis B: Enzymatic 10 (2000) 281–290. DOI:10.1016/S1381-1177(00)00111-9
Specific form of: an L-alpha-amino acid + NAD(+) + H2O = a 2-oxocarboxylate + NH4(+) + NADH + H(+) (RHEA:10396)

Enzymes curated in Swiss-Prot (35 proteins, 26 organisms):
- Archaeoglobus fulgidus (strain ATCC 49558 / DSM 4304 / JCM 9628 / NBRC 100126 / VC-16): ala, Alanine dehydrogenase (O28608; experimental; PMID:15516582)
- Bacillus subtilis (strain 168): ald, Alanine dehydrogenase (Q08352; physiological direction left-to-right and right-to-left; experimental; PMID:6794611, PMID:6794612)
- Bilophila wadsworthia: ald, Alanine dehydrogenase (Q9AIK2; physiological direction left-to-right; experimental; PMID:11041346)
- Halomonas elongata (strain ATCC 33173 / DSM 2581 / NBRC 15536 / NCIMB 2198 / 1H9): ald, Alanine dehydrogenase (E1V931; experimental; PMID:28081159)
- Lysinibacillus sphaericus (Bacillus sphaericus): ald, Alanine dehydrogenase (P17556; physiological direction left-to-right and right-to-left; experimental; PMID:488097)
- Mycobacterium tuberculosis (strain ATCC 25618 / H37Rv): ald, Alanine dehydrogenase (P9WQB1; experimental; PMID:10527947, PMID:18304579)
- Mycolicibacterium smegmatis (strain ATCC 700084 / mc(2)155) (Mycobacterium smegmatis): ald, Alanine dehydrogenase (A0QVQ8; experimental; PMID:12193615, PMID:9785446)
- Streptomyces virginiae (Streptomyces cinnamonensis): ADK75_29445, Amine dehydrogenase (A0A0L8M630; experimental)
- Bilophila wadsworthia (strain 3_1_6): ald, Alanine dehydrogenase (E5Y944; physiological direction left-to-right; by similarity)
- Geobacillus stearothermophilus (Bacillus stearothermophilus): ald, Alanine dehydrogenase (P17557; curator inference; PMID:2340274)
- Methanococcus maripaludis (strain DSM 14266 / JCM 13030 / NBRC 101832 / S2 / LL): ald, Alanine dehydrogenase (Q6LX40; curator inference; PMID:15659675)
- Mycobacterium tuberculosis (strain CDC 1551 / Oshkosh): ald, Alanine dehydrogenase (P9WQB0)
- Oceanobacillus iheyensis (strain DSM 14371 / CIP 107618 / JCM 11309 / KCTC 3954 / HTE831): ald, Alanine dehydrogenase (Q8CX61)
- Staphylococcus aureus (strain COL): ald2, Alanine dehydrogenase 2 (Q5HF65); ald1, Alanine dehydrogenase 1 (Q5HFY4)
- Staphylococcus aureus (strain MRSA252): ald2, Alanine dehydrogenase 2 (Q6GFZ8); ald1, Alanine dehydrogenase 1 (Q6GGW9)
- Staphylococcus aureus (strain MSSA476): ald2, Alanine dehydrogenase 2 (Q6G8L8); ald1, Alanine dehydrogenase 1 (Q6G9C3)
- Staphylococcus aureus (strain MW2): ald2, Alanine dehydrogenase 2 (Q8NW54); ald1, Alanine dehydrogenase 1 (Q8NWQ3)
- Staphylococcus aureus (strain Mu50 / ATCC 700699): ald1, Alanine dehydrogenase 1 (P63478); ald2, Alanine dehydrogenase 2 (Q931P7)
- Staphylococcus aureus (strain N315): ald1, Alanine dehydrogenase 1 (P99151); ald2, Alanine dehydrogenase 2 (Q99TF4)
- Staphylococcus aureus (strain NCTC 8325 / PS 47): ald2, Alanine dehydrogenase 2 (Q2FXL7); ald1, Alanine dehydrogenase 1 (Q2FYJ2)
- Staphylococcus aureus (strain USA300): ald2, Alanine dehydrogenase 2 (Q2FG29); ald1, Alanine dehydrogenase 1 (Q2FH00)
- Staphylococcus aureus (strain bovine RF122 / ET3-1): ald2, Alanine dehydrogenase 2 (Q2YTD1); ald1, Alanine dehydrogenase 1 (Q2YY66)
- Staphylococcus epidermidis (strain ATCC 12228 / FDA PCI 1200): ald, Alanine dehydrogenase (Q8CNW8)
- Staphylococcus epidermidis (strain ATCC 35984 / DSM 28319 / BCRC 17069 / CCUG 31568 / BM 3577 / RP62A): ald, Alanine dehydrogenase (Q5HNJ6)
- Staphylococcus haemolyticus (strain JCSC1435): ald, Alanine dehydrogenase (Q4L750)
- Staphylococcus saprophyticus subsp. saprophyticus (strain ATCC 15305 / DSM 20229 / NCIMB 8711 / NCTC 7292 / S-41): ald, Alanine dehydrogenase (Q49YD9)

Literature: PMID:9665169
